# Cocaine metabolism (SMP0125265, PW126809)

Organism: Homo sapiens
Category: Metabolic

## Summary
Cocaine is a local anaesthetic used for diagnostic procedures or surgery on or through the nasal cavity. It is administered as a spray in the nose where it enters the blood vessels of the nose and travels through the body. When taken illicitly it is snorted through the nose and enters through the same blood vessels. Cocaine is metabolized in hepatic liver cells. Cocaine diffuses through the liver membrane. On the endoplasmic reticulum membrane it is metabolized by cytochrome P450 3A4 into norcocaine. It is also predicted by biotransformer to metabolize by cytochrome P450 1A2 into benzoylecgonine. Both of these metabolites are inactive and the main metabolite when cocaine is taken on its own. When cocaine is taken with alcohol however, it metabolizes into the active metabolite cocaethylene by the hepatic enzyme carboxylesterase in the endoplasmic reticulum lumen. Norcocaine, benzoylecogonine, and cocaethylene all diffuse through the hepatic cell membrane into the blood where they travel to the kidney and are excreted renally. However, cocaethylene is an active metabolite that is much more toxic than cocaine and has a higher affinity for dopamine re-uptake receptors, and therefore will activate similar pathways to cocaine. It takes much longer for it to be excreted renally than cocaine. Cocaethylene is often fatal.

## Proteins
Liver carboxylesterase 1 (CES1, P23141); Cytochrome P450 3A4 (CYP3A4, P08684); Cytochrome P450 1A2 (CYP1A2, P05177)

## Compounds and other labels in the diagram
Alcohol; Benzoyl ecgonine; Cocaethylene; Cocaine; Ethanol; Hydrogen Ion; NADP; NADPH; Norcocaine; Water

## References
PMID 17132243, PMID 29126136, PMID 1918003, PMID 8218228, PMID 8406473, PMID 11181494, PMID 3460094, PMID 3267210, PMID 2575218, PMID 3755823, PMID 3462722